Curated chemical-gene interactions, Comparative Toxicogenomics Database
Organism: Homo sapiens

Interactions in context:
- the compound inhibits the reaction [TGFB1 protein results in increased expression of COL1A1 mRNA] (PMID 27936102)

Effects on cell and tissue processes:
- the compound inhibits the reaction [Niclosamide results in increased negative regulation of cell population proliferation], in HCT116 Cells (PMID 30258081)

Compound: carboprostacyclin (MeSH C026678)
